SynGO synapse annotation of Dcc
GO-CAM causal activity model. Organism: Mus musculus.
Rationale: Fig 1: immunoelectron microscopy revealed enrichment of DCC in PSDs in the CA1 stratum radiatum of adult rat brain (Figure 1C). These findings demonstrate that DCC is enriched at mature synapses in dendritic spines. 24/10/2017 Pim - Based on the known transmembrane topology of the protein, the "integral component of ... membrane" term was chosen.. Experimental description: Methods: Floxed DCC mice were generated as previously described (Krimpenfort et al., 2012

Annotated activities:
1. activity of Dcc [cell fractionation, electron microscopy, immunodetection assay, qualitative western immunoblotting: PMID 23291093]
   occurs in: postsynaptic density membrane (part of Schaffer collateral - CA1 synapse) [PMID 23291093]

Gene products: Dcc